Gem: innate immunity interactions
Curated in InnateDB. Organism: Mus musculus.

Gem interacts with Tal1 (physical association; Gem dna). chromatin immunoprecipitation assay, hematopoietic progenitor cell, hematopoietic cell line, PMID 19346495